Organism: Picrophilus torridus (strain ATCC 700027 / DSM 9790 / JCM 10055 / NBRC 100828 / KAW 2/3)

Sub-pathway: 5-amino-1-(5-phospho-D-ribosyl)imidazole from N(2)-formyl-N(1)-(5-phospho-D-ribosyl)glycinamide
Step 1 of 2: Phosphoribosylformylglycinamidine synthase subunit PurL, gene purL (PTO1205), UniProt Q6KZR2, EC 6.3.5.3
  N(2)-formyl-N(1)-(5-phospho-beta-D-ribosyl)glycinamide + L-glutamine + ATP + H2O = 2-formamido-N(1)-(5-O-phospho-beta-D-ribosyl)acetamidine + L-glutamate + ADP + phosphate + H(+) [RHEA:17129]
  Location: Cytoplasm
  Evidence for the pathway: by sequence model
Step 1 of 2: Phosphoribosylformylglycinamidine synthase subunit PurQ, gene purQ (PTO0808), UniProt Q6L0V9, EC 6.3.5.3, 3.5.1.2
  N(2)-formyl-N(1)-(5-phospho-beta-D-ribosyl)glycinamide + L-glutamine + ATP + H2O = 2-formamido-N(1)-(5-O-phospho-beta-D-ribosyl)acetamidine + L-glutamate + ADP + phosphate + H(+) [RHEA:17129]
  L-glutamine + H2O = L-glutamate + NH4(+) [RHEA:15889]
  Location: Cytoplasm
  Evidence for the pathway: by sequence model

Pathway: IMP biosynthesis via de novo pathway (purine metabolism) in Picrophilus torridus (strain ATCC 700027 / DSM 9790 / JCM 10055 / NBRC 100828 / KAW 2/3).
